Pathway: ubiquinone biosynthesis
Organism: Psychrobacter cryohalolentis (strain ATCC BAA-1226 / DSM 17306 / VKM B-2378 / K5)

Class: Cofactor biosynthesis

Member: 3-demethoxyubiquinol 3-hydroxylase, gene coq7 (Pcryo_1691), UniProt Q1QA35, EC 1.14.99.60
  a 5-methoxy-2-methyl-3-(all-trans-polyprenyl)benzene-1,4-diol + AH2 + O2 = a 3-demethylubiquinol + A + H2O [RHEA:50908]
  Cofactors: Fe cation
  Location: Cell membrane; Peripheral membrane protein
  Function: Catalyzes the hydroxylation of 2-nonaprenyl-3-methyl-6-methoxy-1,4-benzoquinol during ubiquinone biosynthesis.
  Evidence for the pathway: by sequence model
Member: 4-hydroxybenzoate octaprenyltransferase, gene ubiA (Pcryo_1980), UniProt Q1Q996, EC 2.5.1.39
  all-trans-octaprenyl diphosphate + 4-hydroxybenzoate = 4-hydroxy-3-(all-trans-octaprenyl)benzoate + diphosphate [RHEA:27782]
  Cofactors: Mg(2+)
  Location: Cell inner membrane; Multi-pass membrane protein
  Evidence for the pathway: by sequence model
Member: Probable chorismate pyruvate-lyase, gene ubiC (Pcryo_0317), UniProt Q1QE02, EC 4.1.3.40
  chorismate = 4-hydroxybenzoate + pyruvate [RHEA:16505]
  Location: Cytoplasm
  Function: Removes the pyruvyl group from chorismate, with concomitant aromatization of the ring, to provide 4-hydroxybenzoate (4HB) for the ubiquinone pathway.
  Evidence for the pathway: by sequence model
Member: Ubiquinone biosynthesis O-methyltransferase, gene ubiG (Pcryo_0130), UniProt Q1QEI9, EC 2.1.1.222, 2.1.1.64
  a 3-demethylubiquinol + S-adenosyl-L-methionine = a ubiquinol + S-adenosyl-L-homocysteine + H(+) [RHEA:44380]
  a 3-(all-trans-polyprenyl)benzene-1,2-diol + S-adenosyl-L-methionine = a 2-methoxy-6-(all-trans-polyprenyl)phenol + S-adenosyl-L-homocysteine + H(+) [RHEA:31411]
  Function: O-methyltransferase that catalyzes the 2 O-methylation steps in the ubiquinone biosynthetic pathway.
  Evidence for the pathway: by sequence model
